CRHR1 alterations in CRPS patients and schematic representation of miR-34a mediated repression of CRHR1 regulating POMC expression and BMI a CRHR1 was significantly higher in poor responders than in responders
Hsa-miR-34a mediated repression of corticotrophin releasing hormone receptor 1 regulates pro-opiomelanocortin expression in patients with complex regional pain syndrome. Botros B. Shenoda, et al. J Transl Med. 2016;14:64. PMC4778288, F5

CRHR1 alterations in CRPS patients and schematic representation of miR-34a mediated repression of CRHR1 regulating POMC expression and BMI a CRHR1 was significantly higher in poor responders than in responders. Relative expression of CRHR1 mRNA in blood from responders (n = 8) and poor responders (n = 7) to ketamine treatment. Data were normalized to 18S. *p < 0.05. Unpaired t-test was used for statistical analysis. Data represent mean ± SEM. b Grouping of CRPS patients based on miR-34a expression, BMI and response to ketamine. miR-34a may influence BMI by regulating CRHR1/POMC pathway

Possible Homo sapiens genes, matched automatically to the figure's text: CRHR1, MIR34A, POMC
